Relations of Homo sapiens CASZ1 in Comparative Toxicogenomics Database, through Pathway Commons
Gene-to-gene relations here were derived automatically, often by joining two papers through a shared chemical. They need not mean that one gene acts on the other.

CASZ1 has its expression controlled by NOG [PMID 27188386]; TGFB1 [PMID 30165855].
CASZ1 is affected by 17beta-estradiol [PMID 30165855]; 4,4'-sulfonyldiphenol [PMID 31601247]; 5-aza-2'-deoxycytidine [PMID 17940511]; Aflatoxin B2 alpha [PMID 30157460]; Arsenic [PMID 25304211]; N(alpha)-methyl-L-tryptophan [PMID 31054353]; N-methyl-4-phenylpyridinium [PMID 24810058]; aflatoxin B1 [PMID 30157460]; all-trans-retinoic acid [PMID 21934132, 33167477]; atrazine [PMID 22378314]; benzo[a]pyrene [PMID 27901495, 30157460]; benzo[e]pyrene [PMID 30157460]; bis(2-ethylhexyl) phthalate [PMID 31163220]; bisphenol A [PMID 31601247]; bisphenol F [PMID 31601247]; butanal [PMID 26079696]; calcitriol [PMID 26485663]; dicrotophos [PMID 28302478]; dorsomorphin [PMID 27188386]; doxorubicin [PMID 29803840]; ethyl methanesulfonate [PMID 23649840]; formaldehyde [PMID 23649840]; fulvestrant [PMID 31601247]; lead(0) [PMID 28903495]; methapyrilene [PMID 30157460].
CASZ1 is affected by methotrexate [PMID 24449571]; methyl methanesulfonate [PMID 23649840]; paracetamol [PMID 29067470]; sulforaphane [PMID 31838189]; trichostatin A [PMID 17940511, 24935251]; triclosan [PMID 30510588]; valproic acid [PMID 23179753, 24383497, 24935251, 26272509, 27188386, 29154799].